Relations of Homo sapiens ZNF699 in Comparative Toxicogenomics Database, through Pathway Commons
Pathway Commons computed the links between genes from records about chemicals. Many just mean that two genes share a chemical or a treatment in the cited papers.

ZNF699 has its state changed by AQP7 [PMID 11972053, 32406909]; AQP9 [PMID 11972053, 19341753, 32406909]; AS3MT [PMID 28537708, 32406909]; CTSL [PMID 23968587, 32406909]; GSTO1 [PMID 16930657, 32406909]; PNP [PMID 12928150, 19248796, 32406909]; SLCO1B1 [PMID 16479312, 32406909].
ZNF699 is affected by Resveratrol [PMID 23557933]; acrolein [PMID 32699268]; alpha-pinene [PMID 32699268]; arsenite(3-) [PMID 32406909]; cisplatin [PMID 27392435]; decabromodiphenyl ether [PMID 24834073]; nickel sulfate [PMID 22714537]; ozone [PMID 32699268]; sunitinib [PMID 31533062]; volatile organic compound [PMID 32699268].
ZNF699 is in a complex with G3BP1.